Organism: Homo sapiens

Regulation collected from pathway and interaction resources:
E2F4 (Transcription factor E2F4) regulates transcription of [this gene product] [HTRIdb; PMID 17531812]

Target: EPCIP-AS1
Identifier: Q17RA5
Protein name: Putative uncharacterized protein EPCIP-AS1